Target: CBR1
Class: enzyme
Family: Prostaglandin synthases
Genes: human CBR1; mouse Cbr1; rat Cbr1

Ligands:
1. wedelolactone (inhibitor, inhibition; pIC50 5.4; human; PMID 19097799)